[methyl coenzyme M reductase]-L-arginine C-5-methyltransferase
Rhea reaction RHEA:66028

Enzyme classification: EC 2.1.1.379, [methyl coenzyme M reductase]-L-arginine C-5-methyltransferase
Equation: L-arginyl-[methyl-coenzyme M reductase] + AH2 + 2 S-adenosyl-L-methionine = (5S)-C-methyl-L-arginyl-[methyl-coenzyme M reductase] + 5'-deoxyadenosine + L-methionine + A + S-adenosyl-L-homocysteine + 2 H(+)
Left side:
- L-arginyl-[methyl-coenzyme M reductase]: GENERIC:16952; reactive part L-arginine residue (CHEBI:29965)
- AH2 [hydrogen donor]: CHEBI:17499; formula H2R, charge 0; SMILES [H]*[H]
- 2 x S-adenosyl-L-methionine [S-adenosyl-L-methionine zwitterion]: CHEBI:59789; formula C15H23N6O5S, charge 1; SMILES C[S+](CC[C@H]([NH3+])C(=O)[O-])C[C@H]1O[C@@H](n2cnc3c(N)ncnc32)[C@H](O)[C@@H]1O
Right side:
- (5S)-C-methyl-L-arginyl-[methyl-coenzyme M reductase]: GENERIC:16953; reactive part (5S)-C-methyl-L-arginine residue (CHEBI:166868)
- 5'-deoxyadenosine: CHEBI:17319; formula C10H13N5O3, charge 0; SMILES C[C@H]1O[C@@H](n2cnc3c(N)ncnc32)[C@H](O)[C@@H]1O
- L-methionine [L-methionine zwitterion]: CHEBI:57844; formula C5H11NO2S, charge 0; SMILES CSCC[C@H]([NH3+])C(=O)[O-]
- A [hydrogen acceptor]: CHEBI:13193; formula R, charge 0; SMILES *
- S-adenosyl-L-homocysteine [S-adenosyl-L-homocysteine zwitterion]: CHEBI:57856; formula C14H20N6O5S, charge 0; SMILES Nc1ncnc2c1ncn2[C@@H]1O[C@H](CSCC[C@H]([NH3+])C(=O)[O-])[C@@H](O)[C@H]1O
- 2 x H(+) [hydron]: CHEBI:15378; formula H, charge 1; SMILES [H+]
Reaction SMILES (left to right): *N[C@@H](CCCNC(N)=[NH2+])C(*)=O.[H]*[H].C[S+](CC[C@H]([NH3+])C(=O)[O-])C[C@H]1O[C@@H](N2C=NC3=C2N=CN=C3N)[C@H](O)[C@@H]1O.C[S+](CC[C@H]([NH3+])C(=O)[O-])C[C@H]1O[C@@H](N2C=NC3=C2N=CN=C3N)[C@H](O)[C@@H]1O>>*N[C@H](CC[C@H](C)NC(N)=[NH2+])C(*)=O.C[C@H]1O[C@@H](N2C=NC3=C(N)N=CN=C32)[C@H](O)[C@@H]1O.CSCC[C@H]([NH3+])C(=O)[O-].*.NC1=NC=NC2=C1N=CN2[C@@H]1O[C@H](CSCC[C@H]([NH3+])C(=O)[O-])[C@@H](O)[C@H]1O.[H+].[H+]
Status: approved, chemically balanced.
Gene Ontology function: GO:0035244 protein-arginine C-methyltransferase activity
Cross-references: MetaCyc RXN-21081; KEGG R12788

Enzymes curated in Swiss-Prot (2 proteins, 2 organisms):
- Methanosarcina acetivorans (strain ATCC 35395 / DSM 2834 / JCM 12185 / C2A): MA_4551, [Methyl coenzyme M reductase]-L-arginine C-5-methyltransferase (Q8THG6; experimental; PMID:29743535)
- Methanocaldococcus jannaschii (strain ATCC 43067 / DSM 2661 / JAL-1 / JCM 10045 / NBRC 100440) (Methanococcus jannaschii): MJ0841, [Methyl coenzyme M reductase]-L-arginine C-5-methyltransferase (Q58251; by similarity)

Literature: PMID:29743535, PMID:31113866, PMID:31740491
